# 1-phosphatidyl-1D-myo-inositol(1-)
Type: small molecule
Organism: Homo sapiens
Identifier: CHEBI:57880

Targets:
1. 1-phosphatidyl-1D-myo-inositol(1-) (small molecule) up-regulates the quantity of 1-phosphatidyl-1D-myo-inositol 4-phosphate (small molecule) as its precursor. PMID 10101268